ATP:[pyruvate dehydrogenase (lipoamide)] phosphotransferase
KEGG reaction R03449

## Equation
ATP + [Pyruvate dehydrogenase (acetyl-transferring)] <=> ADP + [Pyruvate dehydrogenase (acetyl-transferring)] phosphate

## Compounds
  ATP (C00002, C10H16N5O13P3)
  ADP (C00008, C10H15N5O10P2)
  [Pyruvate dehydrogenase (acetyl-transferring)] (C01256, C4H6N2O3R2)
  [Pyruvate dehydrogenase (acetyl-transferring)] phosphate (C01293, C4H7N2O6PR2)

## Substrate-product pairs
  ATP / ADP (RC00002)
  [Pyruvate dehydrogenase (acetyl-transferring)] / [Pyruvate dehydrogenase (acetyl-transferring)] phosphate (RC00017)

## Enzymes
  [pyruvate dehydrogenase (acetyl-transferring)] kinase (EC 2.7.11.2)

## Cross-references
  RHEA: 23055
